Pathway figure: The profibrotic signaling pathway involved in ET-1 and TGFB and the role of the dual endothelin receptor antagonist bosentan [13,14] (created in https://BioRender
Paper: Dual Endothelin Receptor Inhibition with Bosentan Does Not Prevent the Early Formation of Post-Traumatic Joint Contracture in a Rat Model. Erik Wegner, et al. J Clin Med. 2025 Oct;14(19). PMC12525355, F1

Caption: Model for the profibrotic signaling pathway involved in ET-1 and TGF-β and the role of the dual endothelin receptor antagonist bosentan [13,14] (created in https://BioRender.com)
